# Ocular Headache
Organism: Homo sapiens
Source: DisGeNet, disease

Members (5):
- CSF3, GNRH1, IFNA2, IL6, OXT